Text mining of the figure suggests these Homo sapiens genes: BCL2, APAF1, BAX

Caption: Mechanisms involved in CPV and NS1 mediated cancer cell death: Once the CPV genome is sensed by the host cells, they respond by activating caspase 9 and depolarizing the mitochondrial membrane. This causes the cells to undergo apoptosis. However, CPV activates cell survival pathways (ERK1/2) thereby mediating viral gene expression. CPV2.NS1 expression causes inhibition of host cell DNA replication. After activation by phosphorylation, NS1 causes DNA damage leading to cell cycle arrest at the G1/S phase before causing apoptosis. NS1 also associates with outer mitochondrial membrane and DNA damage response leads to activation of pro-apoptotic signals (Bcl2 and Bax) thereby creating oxidative stress. This cellular stress causes a decrease in mitochondrial membrane permeability, the release of Cytochrome C which further forms apoptosome complex with Apaf1, activating caspase 9, finally inducing cell death by intrinsic/mitochondrial pathway.
Paper: Canine Parvovirus and Its Non-Structural Gene 1 as Oncolytic Agents: Mechanism of Action and Induction of Anti-Tumor Immune Response. Richa Arora, et al. Front Oncol. 2021;11:648873. PMC8127782, F4
Pathway figure: Canine Parvovirus and Its Non-Structural Gene 1 as Oncolytic Agents: Mechanism of Action and Induction of Anti-Tumor Immune Response
